Organism: Streptococcus pneumoniae (strain CGSP14)

Sub-pathway: S-adenosyl-L-methionine from L-methionine
Step 1 of 1: S-adenosylmethionine synthase, gene metK (SPCG_0712), UniProt B2INE5, EC 2.5.1.6
  L-methionine + ATP + H2O = S-adenosyl-L-methionine + phosphate + diphosphate [RHEA:21080]
  Cofactors: Mg(2+), K(+)
  Location: Cytoplasm
  Function: Catalyzes the formation of S-adenosylmethionine (AdoMet) from methionine and ATP. The overall synthetic reaction is composed of two sequential steps, AdoMet formation and the subsequent tripolyphosphate hydrolysis which occurs prior to release of AdoMet from the enzyme.
  Evidence for the pathway: by sequence model

Pathway: S-adenosyl-L-methionine biosynthesis (amino-acid biosynthesis) in Streptococcus pneumoniae (strain CGSP14).
